EC 3.2.1.21: beta-glucosidase (BRENDA) (part 29 of 32)
Reaction: Hydrolysis of terminal, non-reducing beta-D-glucosyl residues with release of beta-D-glucose

Protein in Mucor circinelloides: studied in [Huang 2014]
Substrates and products in Mucor circinelloides: 4-methylumbelliferyl beta-D-glucopyranoside + H2O -> 4-methylumbelliferone + beta-D-glucose [Huang 2014]; 4-nitrophenyl beta-D-glucopyranoside + H2O -> 4-nitrophenol + D-glucose [Huang 2014]
Inhibitors (-) in Mucor circinelloides: not inhibitory: D-glucose, enzyme retains 84% activity at glucose concentrations up to 140 mM [Huang 2014]
KM in Mucor circinelloides: 0.2 mM for 4-nitrophenyl beta-D-glucopyranoside (pH 5, 50°C) [Huang 2014]
Subunits in Mucor circinelloides: x * 78240, calculated, x * 75000, SDS-PAGE [Huang 2014]
pH optimum in Mucor circinelloides: 5 [Huang 2014]
Temperature optimum in Mucor circinelloides: 50 °C [Huang 2014]
pI in Mucor circinelloides: 5.6 (calculated) [Huang 2014]
Thermal stability in Mucor circinelloides: 40 °C (1 h, 58% residual activity) [Huang 2014]
Crystal structure in Mucor circinelloides: modeling of structure [Huang 2014]
Cloning in Mucor circinelloides: expression in Pichia pastoris [Huang 2014]

Protein in Carica papaya: studied in [Hartmann-Schreier 1986]
Substrates and products in Carica papaya: 4-nitrophenyl beta-D-glucopyranoside + H2O -> 4-nitrophenol + D-glucopyranose [Hartmann-Schreier 1986]
KM in Carica papaya: 0.01 mM for 4-nitrophenyl-beta-D-glucopyranoside [Hartmann-Schreier 1986]
Specific activity in Carica papaya: 3.37 µmol/min/mg [Hartmann-Schreier 1986]
Source tissue in Carica papaya: fruit [Hartmann-Schreier 1986]
Subunits in Carica papaya: dimer (2 * 27000, SDS-PAGE) [Hartmann-Schreier 1986]
Molecular weight in Carica papaya: 27000 Da (2 * 27000, SDS-PAGE) [Hartmann-Schreier 1986]; 54000 Da (gel filtration) [Hartmann-Schreier 1986]
pH optimum in Carica papaya: 5 [Hartmann-Schreier 1986]
Temperature optimum in Carica papaya: 50 °C [Hartmann-Schreier 1986]
Purification in Carica papaya: to homogeneity, chromatography steps [Hartmann-Schreier 1986]

Protein in Thermoascus aurantiacus IFO 9748: bgl2 (Q4U4W7) (gene bgl2) [Hong 2006]; bgl1 (Q0ZUL0) [Hong 2007b]
Substrates and products in Thermoascus aurantiacus IFO 9748: 2-nitrophenyl beta-D-glucopyranoside + H2O -> 2-nitrophenol + beta-D-glucose [Hong 2006]; 4-nitrophenyl beta-D-glucopyranoside + H2O -> 4-nitrophenol + beta-D-glucose [Hong 2006]; 4-nitrophenyl beta-D-xylopyranoside + H2O -> 4-nitrophenol + beta-D-xylose [Hong 2006]; cellobiose + H2O -> 2 beta-D-glucose [Hong 2006]; the recombinant enzyme BGLII has both beta-glucosidase and beta-xylosidase activity and shows transglycosylation activity with 4-nitrophenyl-beta-D-glucopyranoside as a donor and with various alcohols as acceptors, overview, no activity with carboxymethylcellulose [Hong 2006]; 4-nitrophenyl beta-cellobioside + 2 H2O -> 4-nitrophenol + 2 D-glucose [Hong 2007b]; 4-nitrophenyl beta-D-glucopyranoside + H2O -> 4-nitrophenol + D-glucose [Hong 2007b]; 4-nitrophenyl beta-D-xylopyranoside + H2O -> 4-nitrophenol + D-xylose [Hong 2007b]; cellobiose + H2O -> 2 D-glucose [Hong 2007b]

Protein in Saccharolobus shibatae: studied in [Synowiecki 2006]
Substrates and products in Saccharolobus shibatae: 2-nitrophenyl beta-D-galactopyranoside + H2O -> 2-nitrophenol + beta-D-galactose [Synowiecki 2006]
Metals and ions in Saccharolobus shibatae: no metal ion requirement [Synowiecki 2006]
Inhibitors (-) in Saccharolobus shibatae: no inhibition by EDTA [Synowiecki 2006]
Specific activity in Saccharolobus shibatae: 0.0039 µmol/min/mg (substrate: 2-nitrophenyl-beta-D-galactopyranoside, 70°C, pH 5.5) [Synowiecki 2006]
pH optimum in Saccharolobus shibatae: 5.5 (enzyme immobilized at pH 5.0) [Synowiecki 2006]
Temperature optimum in Saccharolobus shibatae: 98 °C (immobilized and soluble enzyme, substrate: 2-nitrophenyl-beta-D-galactopyranoside) [Synowiecki 2006]
Thermal stability in Saccharolobus shibatae: 80 °C (pH 5.5, 1 h, immobilized enzyme, no loss of activity in absence of substrate) [Synowiecki 2006]; 90 °C (pH 5.5, 1 h, immobilized enzyme, 30% loss of activity in absence of substrate) [Synowiecki 2006]; 90 °C (pH 5.5, 1 h, immobilized enzyme, 72% loss of activity in absence of substrate) [Synowiecki 2006]
Application in Saccharolobus shibatae: nutrition (properties of the thermostable beta-glucosidase from Sulfolobus shibatae immobilized on silica gel by cross-linking with transglutaminase indicate possible suitability of this preparation for hydrolysis of lactose during milk and whey processing. Due to high thermal stability the immobilized enzyme can be used at temperatures, which restrict microbial growth during a long operating time of continuous-flow reactor) [Synowiecki 2006]

Protein in Trichoderma sp. W63: studied in [Liang 2017]
Substrates and products in Trichoderma sp. W63: 4-nitrophenyl beta-D-glucopyranoside + H2O -> 4-nitrophenol + beta-D-glucose [Liang 2017]
Activators (+) in Trichoderma sp. W63: ethanol (10% v/v, 210% of initial activity) [Liang 2017]
Inhibitors (-) in Trichoderma sp. W63: cellobiose (0.1 M, 46% residual activity) [Liang 2017]; glucose (0.1 M, 19.7% residual activity) [Liang 2017]; maltose (0.1 M, 59% residual activity) [Liang 2017]
pH optimum in Trichoderma sp. W63: 4.8 [Liang 2017]
Temperature optimum in Trichoderma sp. W63: 65 °C [Liang 2017]
Thermal stability in Trichoderma sp. W63: 50 °C (half-life 15 days) [Liang 2017]
Organic solvents in Trichoderma sp. W63: Ethanol (10% v/v, 210% of initial activity) [Liang 2017]
Application in Trichoderma sp. W63: degradation (application of enzyme in fed-batch hydrolysis of cellulose and high-temperature simultaneous saccharification and fermentation. beta-Glucosidase is suitable for lignocellulose conversion into ethanol) [Liang 2017]

Protein in Cellulomonas fimi: studied in [Kim 1989, Kluepfel 1988]
Natural substrates and products in Cellulomonas fimi: 4-O-beta-D-glucopyranosyl-D-glucose + H2O -> beta-D-glucose + D-glucose (cellobiose) [Kim 1989]; 4-O-beta-D-glucopyranosyl-D-glucose + H2O -> beta-D-glucose + D-glucose (only one of two cloned genes is active on cellobiose) [Kim 1989]
Substrates and products in Cellulomonas fimi: 4-nitrophenyl beta-D-glucopyranoside + H2O -> 4-nitrophenol + D-glucopyranose (one of two cloned genes are only active on this substrate) [Kim 1989]; 6-bromo-2-naphthyl-beta-D-glucoside + H2O -> 6-bromo-2-naphthol + beta-D-glucose (substrate for direct screening for beta-glucosidase producing strains) [Kluepfel 1988]
Specific activity in Cellulomonas fimi: 0.21 µmol/min/mg [Kim 1989]
Localisation in Cellulomonas fimi: intracellular [Kluepfel 1988]
Source tissue in Cellulomonas fimi: chomosomal DNA, one gene coding for a cellobiose and aryl-glucoside hydrolysing enzyme, one gene coding for an only aryl-glucoside hydrolyzing enzyme [Kim 1989]; cell culture [Kluepfel 1988]
Cloning in Cellulomonas fimi: expression in Escherichia coli [Kim 1989]

Protein in Orpinomyces sp.: PC-2, anaerobic fungi [Li 2004]
Natural substrates and products in Orpinomyces sp.: cellobiose + H2O -> 2 beta-D-glucose [Li 2004]
Substrates and products in Orpinomyces sp.: p-nitrophenyl-beta-D-glucopyranoside + H2O -> p-nitrophenol + beta-D-glucose [Li 2004]
Inhibitors (-) in Orpinomyces sp.: beta-D-glucose (competitive vs. p-nitrophenyl-beta-D-glucopyranoside) [Li 2004]
Ki in Orpinomyces sp.: 3.6 mM for beta-D-glucose [Li 2004]
KM in Orpinomyces sp.: 0.31 mM for cellobiose [Li 2004]; 0.76 mM for p-nitrophenyl-beta-D-glucopyranoside [Li 2004]
Cloning in Orpinomyces sp.: expression in Saccharomyces cerevisiae [Li 2004]
Purification in Orpinomyces sp.: recombinant BglA [Li 2004]
Names used in Orpinomyces sp.: BglA [Li 2004]

Protein in Lactobacillus acidophilus: strain ATCC 4461 [Otieno 2007]; studied in [Donkor 2008]
Substrates and products in Lactobacillus acidophilus: 4-nitrophenyl beta-D-glucopyranoside + H2O -> 4-nitrophenol + beta-D-glucose [Otieno 2007]
Specific activity in Lactobacillus acidophilus: detection of enzyme activity and concentration of isoflavone aglycones during fermentation of soymilk, overview [Otieno 2007]
Source tissue in Lactobacillus acidophilus: organism in soymilk [Otieno 2007]
pH optimum in Lactobacillus acidophilus: 6.7 (in vivo fermentation pH) [Otieno 2007]; 7 (assay at) [Otieno 2007]
Temperature optimum in Lactobacillus acidophilus: 37 °C (in vivo fermentation temperature and assay at) [Otieno 2007]
Application in Lactobacillus acidophilus: nutrition (the enzyme is important in hydrolysis of the predominant isoflavone glycosides into isoflavone aglycones in order to improve biological activity of soymilk, overview) [Otieno 2007]; nutrition (use of Lactobacillus acidophilus for fermentation of soymilk. Beta-glucosidase produced by Lactobacillus acidophilus hydrolyzes isoflavone beta-glycosides to isoflavone aglycones resulting in significant decrease in the concentration of beta-glycosides and likely in improvement of he biological functionality of soymilk) [Donkor 2008]

Protein in Littorina kurila: isoform G-II, exhibits both exo-glucanase and beta-D-glucosidase activities [Pesentseva 2008]
Substrates and products in Littorina kurila: 4-nitrophenyl beta-D-glucopyranoside + H2O -> 4-nitrophenol + beta-D-glucose (1000% of the activity with laminaran) [Pesentseva 2008]; laminaran + H2O -> D-glucose + ? (product: single product, enzyme retains the anomeric center configuration) [Pesentseva 2008]; lichenan + H2O -> ? (80% of the activity with laminaran) [Pesentseva 2008]; isoform G-II, exhibits exo-glucanase and beta-D-glucosidase activities as well as transglycosylation activity [Pesentseva 2008]; translam + H2O -> ? (80% of the activity with laminaran) [Pesentseva 2008]
Specific activity in Littorina kurila: 2.4 µmol/min/mg (pH 5.4) [Pesentseva 2008]
Subunits in Littorina kurila: x * 200000, SDS-PAGE [Pesentseva 2008]
Molecular weight in Littorina kurila: 200000 Da (x * 200000, SDS-PAGE) [Pesentseva 2008]
pH optimum in Littorina kurila: 5.4 [Pesentseva 2008]

Protein in Shewanella sp. G5: bgl (A1EH92), bgl (Q45FX7) [Cristóbal 2009]
Substrates and products in Shewanella sp. G5: 4-nitrophenyl beta-D-glucopyranoside + H2O -> 4-nitrophenol + D-glucopyranose [Cristóbal 2009]; cellobiose + H2O -> 2 beta-D-glucose [Cristóbal 2009]
Inhibitors (-) in Shewanella sp. G5: D-glucose [Cristóbal 2009]
Expression in Shewanella sp. G5: up-regulated (beta-glucosidase is induced by cellobiose) [Cristóbal 2009]
Localisation in Shewanella sp. G5: cell wall [Cristóbal 2009]; cytoplasm [Cristóbal 2009]
Molecular weight in Shewanella sp. G5: 75000 Da (the membrane fractions of cells grown in presence of cellobiose contain two isozymes of 75 and 140 kDa, SDS-PAGE) [Cristóbal 2009]; 140000 Da (the membrane fractions of cells grown in presence of cellobiose contain two isozymes of 75 and 140 kDa, SDS-PAGE) [Cristóbal 2009]
Application in Shewanella sp. G5: food industry (beta-glucosidases play an important role in the flavor formation of fruits, wine and sweet potato by the production of monoterpene alcohols such as linalool, alpha-terpeneol, citronellol, nerol, and geranol, supplementation with beta-glucosidases from external sources may enhance aroma release thus benefiting the winemaking process) [Cristóbal 2009]

Protein in Hevea brasiliensis: studied in [Kongsawadworakul 2009]
Substrates and products in Hevea brasiliensis: linamarin + H2O -> ? (assay at pH 6.0, 35°C) [Kongsawadworakul 2009]
Specific activity in Hevea brasiliensis: 12 µmol/min/mg (latex cytosol) [Kongsawadworakul 2009]; 126 µmol/min/mg (latex pellet) [Kongsawadworakul 2009]; 168 µmol/min/mg (inner bark) [Kongsawadworakul 2009]
Source tissue in Hevea brasiliensis: bark [Kongsawadworakul 2009]; latex (cytosol, pellet) [Kongsawadworakul 2009]
pH optimum in Hevea brasiliensis: 6 (assay at) [Kongsawadworakul 2009]
Temperature optimum in Hevea brasiliensis: 35 °C (assay at) [Kongsawadworakul 2009]
Names used in Hevea brasiliensis: linamarase [Kongsawadworakul 2009]

Protein in Halalkalibacterium halodurans: studied in [Naz 2010]
Substrates and products in Halalkalibacterium halodurans: 4-nitrophenyl beta-D-glucopyranoside + H2O -> 4-nitrophenol + D-glucopyranose [Naz 2010]
KM in Halalkalibacterium halodurans: 4 mM for 4-nitrophenyl-beta-D-glucopyranoside (pH 8.0, 45°C) [Naz 2010]
kcat in Halalkalibacterium halodurans: 0.75 s-1 for 4-nitrophenyl-beta-D-glucopyranoside (pH 8.0, 45°C) [Naz 2010]
Molecular weight in Halalkalibacterium halodurans: 51600 Da (MALDI-TOF) [Naz 2010]
pH optimum in Halalkalibacterium halodurans: 8 [Naz 2010]
Temperature optimum in Halalkalibacterium halodurans: 45 °C [Naz 2010]
Cloning in Halalkalibacterium halodurans: expressed in Escherichia coli under regulation of a T7/lac promoter. On induction with isopropyl-beta-D-1-thiogalactopyranoside, the enzyme expresses at 40% of the cell protein producing 238 mg/liter culture. With increase in culture cell density to A600 12 in auto-inducing M9NG medium, beta-glucosidase production increases 3fold. Approximately 70% of the expressed enzyme is in a soluble form, while the rest is in an insoluble fraction of the cell lysate [Naz 2010]
Purification in Halalkalibacterium halodurans: using ammonium sulfate precipitation followed by ion-exchange chromatography [Naz 2010]
Names used in Halalkalibacterium halodurans: beta-glucosidase [Naz 2010]

Protein in Pantoea agglomerans: studied in [Wiseman 1982]
Natural substrates and products in Pantoea agglomerans: 4-O-beta-D-glucopyranosyl-D-glucose + H2O -> beta-D-glucose + D-glucose (cellobiose) [Wiseman 1982]
Substrates and products in Pantoea agglomerans: 4-nitrophenyl beta-D-glucopyranoside + H2O -> 4-nitrophenol + D-glucopyranose [Wiseman 1982]; methyl-beta-D-glucoside + H2O -> beta-D-glucose + methanol [Wiseman 1982]
Inhibitors (-) in Pantoea agglomerans: beta-D-glucose [Wiseman 1982]
Molecular weight in Pantoea agglomerans: 122000 Da [Wiseman 1982]
pH optimum in Pantoea agglomerans: 6-7.5 [Wiseman 1982]
pH stability in Pantoea agglomerans: 6-7.5 [Wiseman 1982]
Thermal stability in Pantoea agglomerans: 50 °C [Wiseman 1982]

Protein in Lacticaseibacillus casei: studied in [Otieno 2007, Donkor 2008]
Substrates and products in Lacticaseibacillus casei: 4-nitrophenyl beta-D-glucopyranoside + H2O -> 4-nitrophenol + beta-D-glucose [Otieno 2007]
Specific activity in Lacticaseibacillus casei: detection of enzyme activity and concentration of isoflavone aglycones during fermentation of soymilk, overview [Otieno 2007]
Source tissue in Lacticaseibacillus casei: organism in soymilk [Otieno 2007]
pH optimum in Lacticaseibacillus casei: 6.7 (in vivo fermentation pH) [Otieno 2007]; 7 (assay at) [Otieno 2007]
Temperature optimum in Lacticaseibacillus casei: 37 °C (in vivo fermentation temperature and assay at) [Otieno 2007]
Application in Lacticaseibacillus casei: nutrition (the enzyme is important in hydrolysis of the predominant isoflavone glycosides into isoflavone aglycones in order to improve biological activity of soymilk, overview) [Otieno 2007]; nutrition (use of Lactobacillus casei for fermentation of soymilk. Beta-glucosidase produced by Lactobacillus casei hydrolyzes isoflavone beta-glycosides to isoflavone aglycones resulting in significant decrease in the concentration of beta-glycosides and likely in improvement of he biological functionality of soymilk) [Donkor 2008]

Protein in Vitis vinifera: studied in [Sun 2015]
Function in Vitis vinifera: physiological function the enzyme is involved in grape berry ripening [Sun 2015]
Expression in Vitis vinifera: the mRNA expression levels of beta-glucosidase increases rapidly concomitant with berry redcolouring (up-regulated) [Sun 2015]
Subunits in Vitis vinifera: x * 60000, recombinant enzyme, SDS-PAGE [Sun 2015]
Molecular weight in Vitis vinifera: 60000 x * 60000, recombinant enzyme, SDS-PAGE [Sun 2015]
Cloning in Vitis vinifera: expressed in Escherichia coli BL21(DE3) cells [Sun 2015]
Purification in Vitis vinifera: affinity column chromatography [Sun 2015]
Names used in Vitis vinifera: BG1 [Sun 2015]
Organism in Vitis vinifera: cultivar Muscat Hamburg [Sun 2015]

Protein in Niallia circulans: bga (E5RWQ2) [Zeuner 2016]
Substrates and products in Niallia circulans: lactose + N,N'-diacetylchitobiose -> Gal-beta-(1->4)-GlcNAc-beta-(1->3)-Gal-beta-(1->4)-Glc + H2O [Zeuner 2016]; enzyme is able to catalyze formation of lacto-N-neotetraose, i.e. Gal-beta-(1->4)-GlcNAc-beta-(1->3)-Gal-beta (1->4)-Glc, from lactose and N,N'-diacetylchitobiose and of N-acetyllactosamine, i.e Gal-beta-(1->4)-GlcNAc from N-acetylglucosamine and lactose. When compared with beta-glycosidase BglT from Thermus thermophilus, and beta-glycosidase CelB from Pyrococcus furiosus, BgaD is the most potent transgalactosidase, but both BglT and CelB can catalyze formation of LNnT and LacNAc, with BglT giving higher yields than CelB [Zeuner 2016]; N-acetyl-D-glucosamine + lactose -> 4-O-beta-D-galactopyranosyl-N-acetyl-D-glucosamine + D-glucose (product: transgalactosylation reaction) [Zeuner 2016]
Thermal stability in Niallia circulans: 80 °C (half-life 280 min) [Zeuner 2016]; 90 °C (half-life 205 min) [Zeuner 2016]; 95 °C (half-life 11 min) [Zeuner 2016]
Cloning in Niallia circulans: expression in Escherichia coli [Zeuner 2016]
Names used in Niallia circulans: BGA [Zeuner 2016]

Protein in Alternaria sp.: aff. tenuissima, GenBank Accession: HQ630970 [Shrestha 2015]
Substrates and products in Alternaria sp.: 4-nitrophenyl beta-D-glucopyranoside + H2O -> 4-nitrophenol + D-glucopyranose [Shrestha 2015]
Specific activity in Alternaria sp.: 290 µmol/min/mg (37°C, pH 5.0, release of 4-nitrophenol from 4-nitrophenyl beta-D-glucopyranoside, activity in crude-cell-free fungal extracts collected from fungal cultures on Miscanthus cell walls after 8 weeks) [Shrestha 2015]; 333 µmol/min/mg (37°C, pH 5.0, release of 4-nitrophenol from 4-nitrophenyl beta-D-glucopyranoside, activity in crude-cell-free fungal extracts collected from fungal cultures on Miscanthus cell walls after 1 week) [Shrestha 2015]; 342 µmol/min/mg (37°C, pH 5.0, release of 4-nitrophenol from 4-nitrophenyl beta-D-glucopyranoside, activity in crude-cell-free fungal extracts collected from fungal cultures on Miscanthus cell walls after 2 weeks) [Shrestha 2015]; 383 µmol/min/mg (37°C, pH 5.0, release of 4-nitrophenol from 4-nitrophenyl beta-D-glucopyranoside, activity in crude-cell-free fungal extracts collected from fungal cultures on Miscanthus cell walls after 4 weeks) [Shrestha 2015]
Localisation in Alternaria sp.: extracellular [Shrestha 2015]
pH optimum in Alternaria sp.: 5 (assay at) [Shrestha 2015]
Temperature optimum in Alternaria sp.: 37 °C (assay at) [Shrestha 2015]

Protein in Arthrinium sp.: aff. phaeospermum, GenBank Accession: HQ630967 [Shrestha 2015]
Substrates and products in Arthrinium sp.: 4-nitrophenyl beta-D-glucopyranoside + H2O -> 4-nitrophenol + D-glucopyranose [Shrestha 2015]
Specific activity in Arthrinium sp.: 70 µmol/min/mg (37°C, pH 5.0, release of 4-nitrophenol from 4-nitrophenyl beta-D-glucopyranoside, activity in crude-cell-free fungal extracts collected from fungal cultures on Miscanthus cell walls after 8 weeks) [Shrestha 2015]; 500 µmol/min/mg (37°C, pH 5.0, release of 4-nitrophenol from 4-nitrophenyl beta-D-glucopyranoside, activity in crude-cell-free fungal extracts collected from fungal cultures on Miscanthus cell walls after 4 weeks) [Shrestha 2015]; 569 µmol/min/mg (37°C, pH 5.0, release of 4-nitrophenol from 4-nitrophenyl beta-D-glucopyranoside, activity in crude-cell-free fungal extracts collected from fungal cultures on Miscanthus cell walls after 1 week) [Shrestha 2015]; 672 µmol/min/mg (37°C, pH 5.0, release of 4-nitrophenol from 4-nitrophenyl beta-D-glucopyranoside, activity in crude-cell-free fungal extracts collected from fungal cultures on Miscanthus cell walls after 2 weeks) [Shrestha 2015]
Localisation in Arthrinium sp.: extracellular [Shrestha 2015]
pH optimum in Arthrinium sp.: 5 (assay at) [Shrestha 2015]
Temperature optimum in Arthrinium sp.: 37 °C (assay at) [Shrestha 2015]

Protein in Aureobasidium sp.: aff. pullans, GenBank Accession: HQ631013 [Shrestha 2015]
Substrates and products in Aureobasidium sp.: 4-nitrophenyl beta-D-glucopyranoside + H2O -> 4-nitrophenol + D-glucopyranose [Shrestha 2015]
Specific activity in Aureobasidium sp.: 211 µmol/min/mg (37°C, pH 5.0, release of 4-nitrophenol from 4-nitrophenyl beta-D-glucopyranoside, activity in crude-cell-free fungal extracts collected from fungal cultures on Miscanthus cell walls after 8 weeks) [Shrestha 2015]; 343 µmol/min/mg (37°C, pH 5.0, release of 4-nitrophenol from 4-nitrophenyl beta-D-glucopyranoside, activity in crude-cell-free fungal extracts collected from fungal cultures on Miscanthus cell walls after 4 weeks) [Shrestha 2015]; 350 µmol/min/mg (37°C, pH 5.0, release of 4-nitrophenol from 4-nitrophenyl beta-D-glucopyranoside, activity in crude-cell-free fungal extracts collected from fungal cultures on Miscanthus cell walls after 1 week) [Shrestha 2015]; 359 µmol/min/mg (37°C, pH 5.0, release of 4-nitrophenol from 4-nitrophenyl beta-D-glucopyranoside, activity in crude-cell-free fungal extracts collected from fungal cultures on Miscanthus cell walls after 2 weeks) [Shrestha 2015]
Localisation in Aureobasidium sp.: extracellular [Shrestha 2015]
pH optimum in Aureobasidium sp.: 5 (assay at) [Shrestha 2015]
Temperature optimum in Aureobasidium sp.: 37 °C (assay at) [Shrestha 2015]

Protein in Bipolaris sp.: GenBank Accession: HQ631009 [Shrestha 2015]
Substrates and products in Bipolaris sp.: 4-nitrophenyl beta-D-glucopyranoside + H2O -> 4-nitrophenol + D-glucopyranose [Shrestha 2015]
Specific activity in Bipolaris sp.: 214 µmol/min/mg (37°C, pH 5.0, release of 4-nitrophenol from 4-nitrophenyl beta-D-glucopyranoside, activity in crude-cell-free fungal extracts collected from fungal cultures on Miscanthus cell walls after 1 week) [Shrestha 2015]; 284 µmol/min/mg (37°C, pH 5.0, release of 4-nitrophenol from 4-nitrophenyl beta-D-glucopyranoside, activity in crude-cell-free fungal extracts collected from fungal cultures on Miscanthus cell walls after 4 weeks) [Shrestha 2015]; 334 µmol/min/mg (37°C, pH 5.0, release of 4-nitrophenol from 4-nitrophenyl beta-D-glucopyranoside, activity in crude-cell-free fungal extracts collected from fungal cultures on Miscanthus cell walls after 2 weeks) [Shrestha 2015]; 336 µmol/min/mg (37°C, pH 5.0, release of 4-nitrophenol from 4-nitrophenyl beta-D-glucopyranoside, activity in crude-cell-free fungal extracts collected from fungal cultures on Miscanthus cell walls after 8 weeks) [Shrestha 2015]
Localisation in Bipolaris sp.: extracellular [Shrestha 2015]
pH optimum in Bipolaris sp.: 5 (assay at) [Shrestha 2015]
Temperature optimum in Bipolaris sp.: 37 °C (assay at) [Shrestha 2015]

Protein in Cephalosporium sp.: aff. gramineum, GenBank Accession: HQ630973 [Shrestha 2015]
Substrates and products in Cephalosporium sp.: 4-nitrophenyl beta-D-glucopyranoside + H2O -> 4-nitrophenol + D-glucopyranose [Shrestha 2015]
Specific activity in Cephalosporium sp.: 154 µmol/min/mg (37°C, pH 5.0, release of 4-nitrophenol from 4-nitrophenyl beta-D-glucopyranoside, activity in crude-cell-free fungal extracts collected from fungal cultures on Miscanthus cell walls after 8 weeks) [Shrestha 2015]; 335 µmol/min/mg (37°C, pH 5.0, release of 4-nitrophenol from 4-nitrophenyl beta-D-glucopyranoside, activity in crude-cell-free fungal extracts collected from fungal cultures on Miscanthus cell walls after 4 weeks) [Shrestha 2015]; 376 µmol/min/mg (37°C, pH 5.0, release of 4-nitrophenol from 4-nitrophenyl beta-D-glucopyranoside, activity in crude-cell-free fungal extracts collected from fungal cultures on Miscanthus cell walls after 2 weeks) [Shrestha 2015]; 717 µmol/min/mg (37°C, pH 5.0, release of 4-nitrophenol from 4-nitrophenyl beta-D-glucopyranoside, activity in crude-cell-free fungal extracts collected from fungal cultures on Miscanthus cell walls after 1 week) [Shrestha 2015]
Localisation in Cephalosporium sp.: extracellular [Shrestha 2015]
pH optimum in Cephalosporium sp.: 5 (assay at) [Shrestha 2015]
Temperature optimum in Cephalosporium sp.: 37 °C (assay at) [Shrestha 2015]

Protein in Chloridium sp.: GenBank Accession: HQ630978 [Shrestha 2015]
Substrates and products in Chloridium sp.: 4-nitrophenyl beta-D-glucopyranoside + H2O -> 4-nitrophenol + D-glucopyranose [Shrestha 2015]
Specific activity in Chloridium sp.: 18 µmol/min/mg (37°C, pH 5.0, release of 4-nitrophenol from 4-nitrophenyl beta-D-glucopyranoside, activity in crude-cell-free fungal extracts collected from fungal cultures on Miscanthus cell walls after 1 week) [Shrestha 2015]; 27 µmol/min/mg (37°C, pH 5.0, release of 4-nitrophenol from 4-nitrophenyl beta-D-glucopyranoside, activity in crude-cell-free fungal extracts collected from fungal cultures on Miscanthus cell walls after 2 weeks) [Shrestha 2015]; 84 µmol/min/mg (37°C, pH 5.0, release of 4-nitrophenol from 4-nitrophenyl beta-D-glucopyranoside, activity in crude-cell-free fungal extracts collected from fungal cultures on Miscanthus cell walls after 4 weeks) [Shrestha 2015]; 122 µmol/min/mg (37°C, pH 5.0, release of 4-nitrophenol from 4-nitrophenyl beta-D-glucopyranoside, activity in crude-cell-free fungal extracts collected from fungal cultures on Miscanthus cell walls after 8 weeks) [Shrestha 2015]
Localisation in Chloridium sp.: extracellular [Shrestha 2015]
pH optimum in Chloridium sp.: 5 (assay at) [Shrestha 2015]
Temperature optimum in Chloridium sp.: 37 °C (assay at) [Shrestha 2015]

Protein in Cladosporium sp.: aff. cladosporioides, GenBank Accession: HQ630971 [Shrestha 2015]
Substrates and products in Cladosporium sp.: 4-nitrophenyl beta-D-glucopyranoside + H2O -> 4-nitrophenol + D-glucopyranose [Shrestha 2015]
Specific activity in Cladosporium sp.: 12 µmol/min/mg (37°C, pH 5.0, release of 4-nitrophenol from 4-nitrophenyl beta-D-glucopyranoside, activity in crude-cell-free fungal extracts collected from fungal cultures on Miscanthus cell walls after 8 weeks) [Shrestha 2015]; 46 µmol/min/mg (37°C, pH 5.0, release of 4-nitrophenol from 4-nitrophenyl beta-D-glucopyranoside, activity in crude-cell-free fungal extracts collected from fungal cultures on Miscanthus cell walls after 4 weeks) [Shrestha 2015]; 94 µmol/min/mg (37°C, pH 5.0, release of 4-nitrophenol from 4-nitrophenyl beta-D-glucopyranoside, activity in crude-cell-free fungal extracts collected from fungal cultures on Miscanthus cell walls after 2 weeks) [Shrestha 2015]; 95 µmol/min/mg (37°C, pH 5.0, release of 4-nitrophenol from 4-nitrophenyl beta-D-glucopyranoside, activity in crude-cell-free fungal extracts collected from fungal cultures on Miscanthus cell walls after 1 week) [Shrestha 2015]
Localisation in Cladosporium sp.: extracellular [Shrestha 2015]
pH optimum in Cladosporium sp.: 5 (assay at) [Shrestha 2015]
Temperature optimum in Cladosporium sp.: 37 °C (assay at) [Shrestha 2015]

Protein in Cordyceps sp.: aff. bassiana, GenBank Accession: HQ630968 [Shrestha 2015]
Substrates and products in Cordyceps sp.: 4-nitrophenyl beta-D-glucopyranoside + H2O -> 4-nitrophenol + D-glucopyranose [Shrestha 2015]
Specific activity in Cordyceps sp.: 30 µmol/min/mg (37°C, pH 5.0, release of 4-nitrophenol from 4-nitrophenyl beta-D-glucopyranoside, activity in crude-cell-free fungal extracts collected from fungal cultures on Miscanthus cell walls after 4 weeks) [Shrestha 2015]; 59 µmol/min/mg (37°C, pH 5.0, release of 4-nitrophenol from 4-nitrophenyl beta-D-glucopyranoside, activity in crude-cell-free fungal extracts collected from fungal cultures on Miscanthus cell walls after 1 week) [Shrestha 2015]; 63 µmol/min/mg (37°C, pH 5.0, release of 4-nitrophenol from 4-nitrophenyl beta-D-glucopyranoside, activity in crude-cell-free fungal extracts collected from fungal cultures on Miscanthus cell walls after 2 weeks) [Shrestha 2015]; 75 µmol/min/mg (37°C, pH 5.0, release of 4-nitrophenol from 4-nitrophenyl beta-D-glucopyranoside, activity in crude-cell-free fungal extracts collected from fungal cultures on Miscanthus cell walls after 8 weeks) [Shrestha 2015]
Localisation in Cordyceps sp.: extracellular [Shrestha 2015]
pH optimum in Cordyceps sp.: 5 (assay at) [Shrestha 2015]
Temperature optimum in Cordyceps sp.: 37 °C (assay at) [Shrestha 2015]

References:
[Kim 1989] Kim, H.K.; Pack, M.Y. Cloning and expression of Cellulomonas fimi beta-glucosidase genes in Escherichia coli (1989), Enzyme Microb. Technol., 11, 313-316.
[Kluepfel 1988] Kluepfel, D. Screening of prokaryotes for cellulose- and hemicellulose-degrading enzymes (1988), Methods Enzymol., 160, 180-186.
[Hartmann-Schreier 1986] Hartmann-Schreier, J.; Schreier, P. Purification and partial characterization of beta-glucosidase from Papaya fruit (1986), Phytochemistry, 25, 2271-2274.
[Wiseman 1982] Wiseman, A. Fungal and other beta-D-glucosidases - their properties and applications (1982), Enzyme Microb. Technol., 4, 73-78.
[Li 2004] Li, X.L.; Ljungdahl, L.G.; Ximenes, E.A.; Chen, H.; Felix, C.R.; Cotta, M.A.; Dien, B.S. Properties of a recombinant beta-glucosidase from polycentric anaerobic fungus Orpinomyces PC-2 and its application for cellulose hydrolysis (2004), Appl. Biochem. Biotechnol., 113-116, 233-250.
[Hong 2006] Hong, J.; Tamaki, H.; Kumagai, H. Unusual hydrophobic linker region of beta-glucosidase (BGLII) from Thermoascus aurantiacus is required for hyper-activation by organic solvents (2006), Appl. Microbiol. Biotechnol., 73, 80-88.
[Otieno 2007] Otieno, D.O.; Shah, N.P. Endogenous beta-glucosidase and beta-galactosidase activities from selected probiotic micro-organisms and their role in isoflavone biotransformation in soymilk (2007), J. Appl. Microbiol., 103, 910-917.
[Pesentseva 2008] Pesentseva, M.S.; Kusaykin, M.I.; Anastyuk, S.D.; Sova, V.V.; Zvyagintseva, T.N. Catalytic properties and mode of action of endo-(1-->3)-beta-D-glucanase and beta-D-glucosidase from the marine mollusk Littorina kurila (2008), Carbohydr. Res., 343, 2393-2400.
[Donkor 2008] Donkor, O.N.; Shah, N.P. Production of beta-glucosidase and hydrolysis of isoflavone phytoestrogens by Lactobacillus acidophilus, Bifidobacterium lactis, and Lactobacillus casei in soymilk (2008), J. Food Sci., 73, M15-M20.
[Cristóbal 2009] Cristóbal, H.; Schmidt, A.; Kothe, E.; Breccia, J.; Abate, C. Characterization of inducible cold-active beta-glucosidases from the psychrotolerant bacterium Shewanella sp. G5 isolated from a sub-antarctic ecosystem (2009), Enzyme Microb. Technol., 45, 498-506.
[Kongsawadworakul 2009] Kongsawadworakul, P.; Viboonjun, U.; Romruensukharom, P.; Chantuma, P.; Ruderman, S.; Chrestin, H. The leaf, inner bark and latex cyanide potential of Hevea brasiliensis: evidence for involvement of cyanogenic glucosides in rubber yield (2009), Phytochemistry, 70, 730-739.
[Naz 2010] Naz, S.; Ikram, N.; Rajoka, M.I.; Sadaf, S.; Akhtar, M.W. Enhanced production and characterization of a beta-glucosidase from Bacillus halodurans expressed in Escherichia coli (2010), Biochemistry, 75, 513-525.
[Synowiecki 2006] Synowiecki, J.; Wolosowska, S. Immobilization of thermostable beta-glucosidase from Sulfolobus shibatae by cross-linking with transglutaminase (2006), Enzyme Microb. Technol., 39, 1417-1422.
[Sun 2015] Sun, J.; Dong, Y.; Li, C.; Shen, Y. Transcription and enzymatic analysis of beta-glucosidase VvBG1 in grape berry ripening (2015), Plant Growth Regul., 75, 67–73.
[Zeuner 2016] Zeuner, B.; Nyffenegger, C.; Mikkelsen, J.D.; Meyer, A.S. Thermostable beta-galactosidases for the synthesis of human milk oligosaccharides (2016), N. Biotechnol., 33, 355-60.
[Shrestha 2015] Shrestha, P.; Ibanez, A.B.; Bauer, S.; Glassman, S.I.; Szaro, T.M.; Bruns, T.D.; Taylor, J,W. Fungi isolated from Miscanthus and sugarcane: biomass conversion, fungal enzymes, and hydrolysis of plant cell wall polymers (2015), Biotechnol. Biofuels, 8, 38.
[Hong 2007b] Hong, J.; Tamaki, H.; Kumagai, H. Cloning and functional expression of thermostable beta-glucosidase gene from Thermoascus aurantiacus (2007), Appl. Microbiol. Biotechnol., 73, 1331-1339 .
[Huang 2014] Huang, Y.; Busk, P.; Grell, M.; Zhao, H.; Lange, L. Identification of a beta-glucosidase from the Mucor circinelloides genome by peptide pattern recognition (2014), Enzyme Microb. Technol., 67, 47-52 .
[Liang 2017] Liang, C.; Xu, H.; Zhang, Y.; Guo, Y.; Chen, X.; Yuan, Z.; He, M.; Xu, J. Induction of highly active beta-glucosidase from biomass materials and its application on lignocellulose hydrolysis and fermentation (2017), Cellulose Chem. Technol., 51, 719-729 .